Causal activity model. Organism: Danio rerio.

1. activity of chd7 [mutant phenotype: PMID 38477756]
   is causally upstream of or within cranial skeletal system development [mutant phenotype: PMID 38477756]
2. activity of chd7 [mutant phenotype: PMID 38477756]
   is causally upstream of or within cartilage development [mutant phenotype: PMID 38477756]

Gene products: chd7

Model: Cranial skeletal system development enabled by chd7 Drer